# ATXN3L
Organism: Homo sapiens
Identifier: Q9H3M9
Protein name: Ataxin-3-like protein

Regulation collected from pathway and interaction resources:
Binding partners, no direction known: UBC [HINT, Lit-BM-17; PMID 21118805]

Intercellular roles and location: intracellular